Pathway: phosphatidylethanolamine biosynthesis
Organism: Drosophila melanogaster (Fruit fly)

Class: Phospholipid metabolism

Sub-pathway: phosphatidylethanolamine from ethanolamine
Step 1 of 3: Ethanolamine kinase, gene eas, UniProt P54352, EC 2.7.1.82
  ethanolamine + ATP => phosphoethanolamine + ADP + H(+) [RHEA:13069] PMID:7923374
  Location: Cytoplasm
  Evidence for the pathway: experimental (PMID:7923374)
